Regulated entity: PCNP
Type: protein
Organism: Homo sapiens
Identifier: Q8WW12
Protein name: PEST proteolytic signal-containing nuclear protein

Curated causal relations that act on it:
- UHRF2 (E3 ubiquitin-protein ligase UHRF2) destabilizes PCNP by polyubiquitination.
  Evidence (PMID 31487123; Homo sapiens, HEK-293 cell): Ubiquitination of PEST containing nuclear protein (PEST) by NIRF (Np95/ICBP90‐like RING finger protein) in the nuclear core of the cell: Ubiquitin‐like domain in the N‐terminus and a RING finger motif in the C‐terminus of NIRF confirm the ubiquitin ligase function of NIRF. PCNP acts as a substrate for NIRF mediated proteasome activity.